A biochemical reaction

Equation
Demethyldecarbamoylnovobiocin + S-Adenosyl-L-methionine <=> Decarbamoylnovobiocin + S-Adenosyl-L-homocysteine

Compounds
S-Adenosyl-L-methionine (C00019, C15H22N6O5S)
S-Adenosyl-L-homocysteine (C00021, C14H20N6O5S)
Demethyldecarbamoylnovobiocin (C12475, C29H33NO10)
Decarbamoylnovobiocin (C12476, C30H35NO10)

Substrate-product pairs
S-Adenosyl-L-methionine / S-Adenosyl-L-homocysteine (RC00003)
Demethyldecarbamoylnovobiocin / Decarbamoylnovobiocin (RC00466)

Pathways
Novobiocin biosynthesis (map00401)
Metabolic pathways (map01100)
Biosynthesis of secondary metabolites (map01110)

This reaction is S-adenosyl-L-methionine:demethyldecarbamoylnovobiocin 4''-O-methyltransferase.
KEGG reaction R06771

Enzymes
demethyldecarbamoylnovobiocin O-methyltransferase (EC 2.1.1.285)

Orthologs
demethyldecarbamoylnovobiocin O-methyltransferase (novP, cloP, K12712)

Cross-references
RHEA: 36658
